Proposed model
Fatty acid metabolism in neutrophils promotes lung damage and bacterial replication during tuberculosis. Poornima Sankar, et al. PLoS Pathog. 2024 Oct;20(10). PMC11482725, F7

Neutrophils rely on the mitochondrial fatty acid oxidation pathway to meet their energy demands during Mtb infection. This bioenergetic process is essential for driving neutrophil migration to infection sites, where these immune cells inadvertently support bacterial growth, creating a replicative niche for the pathogen. Consequently, neutrophils utilizing fatty acids as an energy source act as a permissive environment for Mtb in the lungs of hosts susceptible to TB disease. Illustrations created with www.BioRender.com
